Automatic matches of the figure's words to Homo sapiens gene names (unchecked): PRPF6, VASP, RASSF5, RAP1A, RABGEF1, TERF2IP, RAP1B, MTG1

Caption: Schematic diagram of the mechanism by which MALAT1 delivered by BC cell-derived Exo affects BC metastasis and chemoresistance. BC cell-derived Exo deliver MALAT1, which downregulates miR-1-3p, and upregulates VASP, thereby activating the Rap1 signaling pathway to promote BC metastasis and chemoresistance.
Paper: Exosomes Derived from Tumor Cells Initiate Breast Cancer Cell Metastasis and Chemoresistance through a MALAT1-Dependent Mechanism. Shuang Tao, et al. J Oncol. 2022;2022:5483523. PMC9262507, F9
Pathway figure: Exosomes Derived from Tumor Cells Initiate Breast Cancer Cell Metastasis and Chemoresistance through a MALAT1-Dependent Mechanism
